Doxazosin
Rattus norvegicus, Comparative Toxicogenomics Database, MeSH D017292

Doxazosin affects the phosphorylation of protein:
- Akt1, Mapk1, Mapk3, Rb1 (PMID 18084315)

Doxazosin binds to protein:
- Adra1a (PMID 7536677)
- Adra1d (PMID 9294627)

Doxazosin results in increased expression of protein:
- Adrb1, Adrb2 (PMID 18084315)

Doxazosin results in decreased expression of mRNA:
- Mstn (PMID 16968467)

Doxazosin results in decreased expression of protein:
- Mstn (PMID 16968467)

Interactions in context:
- Doxazosin inhibits the reaction [Norepinephrine results in increased expression of COL1A1 mRNA] (PMID 19575289)
- [Atenolol co-treated with Doxazosin] results in decreased expression of NPPB mRNA (PMID 15969258)
- [Atenolol co-treated with Losartan co-treated with Doxazosin] results in decreased expression of NPPB mRNA (PMID 15969258)
- [Losartan co-treated with Doxazosin] results in decreased expression of NPPB mRNA (PMID 15969258)

Effects on cell and tissue processes:
- Doxazosin results in decreased cell population proliferation, in Myocytes, Cardiac, Cells, Cultured (PMID 12515754)
